Relations of Homo sapiens CELF3 in Comparative Toxicogenomics Database, through Pathway Commons
This database curates links between chemicals and genes. Its gene-to-gene pairs are inferred by rule, often only because both genes are linked to the same chemical, so the cited papers may not show a direct effect.

CELF3 has its expression controlled by LINC01679 [PMID 33656867].
CELF3 is affected by 17beta-estradiol [PMID 31614463]; 2-methylcholine [PMID 21179406]; 3,3',5,5'-tetrabromobisphenol A [PMID 33476716]; CGP 52608 [PMID 28238834]; Resveratrol [PMID 23557933]; aflatoxin B1 [PMID 27153756, 30157460]; aristolochic acid A [PMID 33212167]; benzo[a]pyrene [PMID 27901495, 30157460]; butanal [PMID 26079696]; cytarabine [PMID 21198554]; paracetamol [PMID 26690555]; pentanal [PMID 26079696]; ribonucleotide; testosterone [PMID 33359661]; valproic acid [PMID 28001369]; vorinostat [PMID 27188386].
CELF3 is in a complex with RORA.